Pathway figure: Bioinformatics analyses reveal changes in expression of genes associated with the Death Receptor Pathway
Paper: Differential changes in gene expression in human neutrophils following TNF‐α stimulation: Up‐regulation of anti‐apoptotic proteins and down‐regulation of proteins involved in death receptor signaling. Direkrit Chiewchengchol, et al. Immun Inflamm Dis. 2016 Mar;4(1):35-44. PMC4768069, F2
Automatic matches of the figure's words to Homo sapiens gene names (unchecked): FAS, TRADD, TANK, FADD, DAXX, TRAF2, BID, DIABLO, HTRA2
Automatic matches of the figure's words to Mus musculus gene names (unchecked): Fasl, Fas, Tradd, Tank, Fadd, Daxx, Rip, Traf2, Bid, Diablo, Htra2

Caption: Bioinformatics analyses reveal changes in expression of genes associated with the Death Receptor Pathway. Data represent the mean fold change (n = 3) in expression following stimulation with TNF‐α for 1 h compared to untreated control measured using qPCR. Up‐regulated genes are shown in red and down‐regulated genes are shown in green, the analysis was generated using IPA (Ingenuity). Similar results were obtained when the RNA‐Seq data were analyzed in this way.
